Organism: Mycobacterium bovis (strain BCG / Tokyo 172 / ATCC 35737 / TMC 1019)

Sub-pathway: D-glycero-alpha-D-manno-heptose 7-phosphate and D-glycero-beta-D-manno-heptose 7-phosphate from sedoheptulose 7-phosphate
Step 1 of 1: Phosphoheptose isomerase, gene gmhA (JTY_0117), UniProt C1AJD9, EC 5.3.1.28
  2 D-sedoheptulose 7-phosphate = D-glycero-alpha-D-manno-heptose 7-phosphate + D-glycero-beta-D-manno-heptose 7-phosphate [RHEA:27489]
  Cofactors: Zn(2+)
  Location: Cytoplasm
  Evidence for the pathway: by sequence model

Pathway: D-glycero-D-manno-heptose 7-phosphate biosynthesis (carbohydrate biosynthesis) in Mycobacterium bovis (strain BCG / Tokyo 172 / ATCC 35737 / TMC 1019).
